Published model iMO1056: tRNA charging
Organism: Pseudomonas aeruginosa PAO1
17 reactions and 21 genes.
The model file names no subsystems; reactions are grouped by the subsystem or pathway that their identifiers have in BiGG, VMH, KEGG or MetaCyc, so a group may be only a fragment of its pathway.

- L-Alanine + ATP + tRNA(Ala) <-> L-Alanyl-tRNA(Ala) + AMP + Diphosphate in the cytosol. Alanyl-tRNA synthetase (EC 6.1.1.7), encoded by alaS.
- L-Arginine + ATP + tRNA(Arg) -> AMP + L-Arginyl-tRNA(Arg) + Diphosphate in the cytosol. Arginyl-tRNA synthetase (EC 6.1.1.19), encoded by argS.
- L-Aspartate + ATP + tRNA(Asp) -> AMP + L-Aspartyl-tRNA(Asp) + Diphosphate in the cytosol. Aspartyl-tRNA synthetase (EC 6.1.1.12, 6.1.1.23), encoded by aspS.
- ATP + L-Cysteine + tRNA(Cys) -> AMP + L-Cysteinyl-tRNA(Cys) + Diphosphate in the cytosol. Cysteinyl-tRNA synthetase (EC 6.1.1.15, 6.1.1.16), encoded by cysS.
- ATP + Glycine + tRNA(Gly) -> AMP + Glycyl-tRNA(Gly) + Diphosphate in the cytosol. Glycyl-tRNA synthetase (EC 6.1.1.14), encoded by glyQ and glyS.
- ATP + L-Histidine + tRNA(His) -> AMP + L-Histidyl-tRNA(His) + Diphosphate in the cytosol. Histidyl-tRNA synthetase (EC 6.1.1.21), encoded by PA4939 or hisS.
- ATP + L-Isoleucine + tRNA(Ile) -> AMP + L-Isoleucyl-tRNA(Ile) + Diphosphate in the cytosol. Isoleucyl-tRNA synthetase (EC 6.1.1.5), encoded by ileS.
- ATP + L-Leucine + tRNA(Leu) -> AMP + L-Leucyl-tRNA(Leu) + Diphosphate in the cytosol. Leucyl-tRNA synthetase (EC 6.1.1.4), encoded by leuS.
- ATP + L-Lysine + tRNA(Lys) -> AMP + L-Lysine-tRNA (Lys) + Diphosphate in the cytosol. Lysyl-tRNA synthetase (EC 6.1.1.6), encoded by lysS.
- ATP + L-Methionine + tRNA(Met) -> AMP + L-Methionyl-tRNA (Met) + Diphosphate in the cytosol. Methionyl-tRNA synthetase (EC 6.1.1.10), encoded by metG.
- ATP + L-Phenylalanine + tRNA(Phe) -> AMP + L-Phenylalanyl-tRNA(Phe) + Diphosphate in the cytosol. Phenylalanyl-tRNA synthetase (EC 6.1.1.20), encoded by pheS and pheT.
- ATP + L-Proline + tRNA(Pro) -> AMP + Diphosphate + L-Prolyl-tRNA(Pro) in the cytosol. Prolyl-tRNA synthetase (EC 6.1.1.15), encoded by proS.
- ATP + L-Serine + tRNA(Ser) -> AMP + Diphosphate + L-Seryl-tRNA(Ser) in the cytosol. Seryl-tRNA synthetase (EC 6.1.1.11), encoded by serS.
- ATP + L-Threonine + tRNA(Thr) -> AMP + Diphosphate + L-Threonyl-tRNA(Thr) in the cytosol. Threonyl-tRNA synthetase (EC 6.1.1.3), encoded by thrS.
- ATP + tRNA(Trp) + L-Tryptophan -> AMP + Diphosphate + L-Tryptophanyl-tRNA(Trp) in the cytosol. Tryptophanyl-tRNA synthetase (EC 6.1.1.2), encoded by trpS.
- ATP + tRNA(Tyr) + L-Tyrosine -> AMP + Diphosphate + L-Tyrosyl-tRNA(Tyr) in the cytosol. Tyrosyl-tRNA synthetase (EC 6.1.1.1), encoded by tyrS or tyrZ.
- ATP + tRNA(Val) + L-Valine -> AMP + Diphosphate + L-Valyl-tRNA(Val) in the cytosol. Valyl-tRNA synthetase (EC 6.1.1.9), encoded by valS.

Genes: alaS, argS, aspS, cysS, glyQ, glyS, PA4939, hisS, ileS, leuS, lysS, metG, pheS, pheT, proS, serS, thrS, trpS, tyrS, tyrZ, valS